Diverse Functions of KDM5 in Cancer: Transcriptional Repressor or Activator?
Diverse Functions of KDM5 in Cancer: Transcriptional Repressor or Activator?. Yasuyo Ohguchi, et al. Cancers (Basel). 2022 Jul;14(13):3270. PMC9265395, F3

Multiple functions of KDM5A in cancer. (A) In pRb-deficient cells, KDM5A promotes tumorigenesis by cell cycle progression and differentiation block. (B) KDM5A and MYC coordinately promote tumorigenesis by activating MYC target gene expression. (C) KDM5A and RBP-J promote small cell lung cancer (SCLC) by inducing the expression of neuroendocrine genes through the repression of Notch target genes. (D) NUP98–KDM5A induces leukemogenesis by activating the expression of acute myeloid leukemia (AML)-associated transcription factors (TFs) and CDK6, as well as the JAK-STAT pathway. (E) KDM5A confers drug resistance by chromatin alterations. (F) KDM5A elevates PDL1 expression by activating the PI3K–AKT–S6K1 cascade through the downregulation of PTEN.

Possible Homo sapiens genes, matched automatically to the figure's text: KDM5A, CDK6, MYC, PTEN
